Fatty acid biosynthesis in Salmonella typhi

Class: Lipid metabolism

Member: Acyl carrier protein, gene acpP (STY1235), UniProt P0A6B2
  Location: Cytoplasm
  Function: Carrier of the growing fatty acid chain in fatty acid biosynthesis.
  Evidence for the pathway: by sequence model
Member: 3-hydroxydecanoyl-[acyl-carrier-protein] dehydratase, gene fabA (STY1088), UniProt P64106, EC 4.2.1.59, 5.3.3.14
  a (3R)-hydroxyacyl-[ACP] = a (2E)-enoyl-[ACP] + H2O [RHEA:13097]
  (3R)-hydroxydecanoyl-[ACP] = (2E)-decenoyl-[ACP] + H2O [RHEA:41860]
  (2E)-decenoyl-[ACP] = (3Z)-decenoyl-[ACP] [RHEA:23568]
  Location: Cytoplasm
  Function: Necessary for the introduction of cis unsaturation into fatty acids. Catalyzes the dehydration of (3R)-3-hydroxydecanoyl-ACP to E-(2)-decenoyl-ACP and then its isomerization to Z-(3)-decenoyl-ACP. Can catalyze the dehydratase reaction for beta-hydroxyacyl-ACPs with saturated chain lengths up to 16:0, being most active on intermediate chain length.
  Evidence for the pathway: by sequence model
Member: 3-oxoacyl-[acyl-carrier-protein] reductase FabG, gene fabG (STY1234), UniProt P0A2D0, EC 1.1.1.100
  a (3R)-hydroxyacyl-[ACP] + NADP(+) = a 3-oxoacyl-[ACP] + NADPH + H(+) [RHEA:17397]
  Function: Catalyzes the NADPH-dependent reduction of beta-ketoacyl-ACP substrates to beta-hydroxyacyl-ACP products, the first reductive step in the elongation cycle of fatty acid biosynthesis.
Member: Beta-ketoacyl-[acyl-carrier-protein] synthase III, gene fabH (STY1232), UniProt Q8Z7J6, EC 2.3.1.180
  malonyl-[ACP] + acetyl-CoA + H(+) = 3-oxobutanoyl-[ACP] + CO2 + CoA [RHEA:12080]
  Location: Cytoplasm
  Function: Catalyzes the condensation reaction of fatty acid synthesis by the addition to an acyl acceptor of two carbons from malonyl-ACP. Catalyzes the first condensation reaction which initiates fatty acid synthesis and may therefore play a role in governing the total rate of fatty acid production. Possesses both acetoacetyl-ACP synthase and acetyl transacylase activities. Its substrate specificity determines the biosynthesis of branched-chain and/or straight-chain of fatty acids.
  Evidence for the pathway: by sequence model
